CK1
Mus musculus, iPTMnet

Note: the organism is that of the substrates

Substrates (phosphorylation sites) (3):
- Dnmt1 (DNA methyltransferase 1): S146 (UniProt); PMID 20192920
- Eif6 (eukaryotic translation initiation factor 6): S174 (UniProt); S175 (UniProt); PMID 21536732
- Foxo1 (forkhead box O1): S319 (UniProt); PMID 19965929
